cbsb (ZFIN:ZDB-GENE-021030-3)
Organism: Danio rerio
Type: Gene Ontology causal activity model

Annotated activities:
- cbsb acts causally upstream of or within homocysteine metabolic process [mutant phenotype: PMID 29503817]
- cbsb acts causally upstream of or within axis elongation [mutant phenotype: PMID 29503817]